Pathway figure: Diagram showing several factors involved in lens development
Paper: Signaling During Lens Regeneration. Matthew W. Grogg, et al. Semin Cell Dev Biol. ;17(6):753-758. PMC1828075, F2
Candidate Homo sapiens genes, from OCR of the figure and alias matching: BMP7, BMP4, SIX3, PROX1, FOXE3

Caption: A diagram showing several factors involved in lens development. Some of these factors have also been examined in lens regeneration and are depicted with red color in the pathway. This might suggest conservation of function even though the inductive signals might be different.
